Complex: Harmonin-CAD23 complex
Species: Mus musculus
Database: CORUM
Synonyms: CDH23-harmonin transmembrane complex
Functions: sensory perception of sound; cell differentiation
Cell line: ear
Purification: coimmunoprecipitation; pull down; two hybrid
Reference: PMID 12407180

Subunits (2):
- Ush1c (USH1 protein network component harmonin): Harmonin
- Cdh23 (cadherin related 23 (otocadherin)): Cadherin-23
